Text mining of the figure suggests these Homo sapiens genes: SENP2, APC2, RYK, MCC, PPARD, FZD10

Caption: The color of each node corresponds to the PAI index of the gene (white elements represent pathways and chemical compounds). By default, the standard network structure is imported with preserved element coordinates, but the network scale can be adjusted by the user and each element can be interacted with
Paper: Orthoweb: a software package
for evolutionary analysis of gene networks. R.A. Ivanov, et al. Vavilovskii Zhurnal Genet Selektsii. 2024 Dec;28(8). PMC11811495, F3
Pathway figure: Example of network visualization from the KEGG Pathway database for the “Wnt signalling pathway” (https://www.kegg.jp/pathway/hsa04310), analysed using Orthoweb
